Pathway figure: ENDOCRINE RESISTANCE IN BREAST CANCER
Paper: MECHANISMS OF ENDOCRINE RESISTANCE IN BREAST CANCER. C Kent Osborne, et al. Annu Rev Med. ;62:233-247. PMC3656649, Figure 1
Possible Homo sapiens genes, matched automatically to the figure's text: EGFR, SRC, SP1

Caption: Estrogen (E)-bound ER, acting as a transcription factor in the nucleus (nuclear/genomic activity), binds to DNA sequences in promoter regions of target genes either directly (at estrogen receptor elements; EREs) or indirectly via protein-protein interaction with other transcription factors at their cognate DNA responsive sites (e.g., members of the AP-1 or the SP-1 transcription complexes at AP-1 or SP-1 sites). Upon estrogen binding, ER generally recruits coactivator complexes (CoA) to induce or modulate gene transcription including genes coding growth factors (GFs) and receptor tyrosine kinases (RTKs) (A). A small subset of the cellular pool of ER localized outside the nucleus and/or at the cell membrane associates in response to estrogen with growth factor RTKs (e.g., EGFR, HER2, and IGF1-R) (B) and with additional signaling and coactivator molecules (e.g. the Src kinase) (C). This interaction, similar to GF activation of these pathways, activates multiple downstream kinase pathways (e.g., Src, PI3K/AKT, and Ras/p42/44 MAPK) which in turn phosphorylate various transcription factors (TFs) and coregulators, including components of the ER pathway that enhance gene expression on EREs and other response elements (RE). The nonnuclear/nongenomic activity, which can also be activated by tamoxifen, is enhanced in the presence of overexpression and hyperactivation of RTKs and can contribute to endocrine therapy resistance. Overall, the nuclear/genomic and nonnuclear/nogenomic ER activities work in concert to provide breast tumor cells with proliferation, survival and invasion stimuli. Signaling from the microenvironment activates stress related pathways and members of the integrin family. These pathways then trigger downstream kinase pathways (e.g., FAK, JNK and p38 MAPK) that can further modulate components of the transcriptional machinery, including ER (D). Alterations in each of these transcriptional and signaling elements can mediate resistance to endocrine therapy either by modulating ER activity or, by acting as escape pathways to provide alternative proliferation and survival stimuli.
